MNXR106591: diphosphate:L-serine O-phosphotransferase

Reaction: O-phospho-L-serine (MNXM1094062) + H(+) (MNXM1) + phosphate (MNXM9) = diphosphate (MNXM11) + L-serine (MNXM737787)
Mass and charge balanced.
Compounds:
- O-phospho-L-serine (MNXM1094062; chebi:57524), C3H6NO6P, charge -2, SMILES [NH3+][C@@H](COP(=O)([O-])[O-])C(=O)[O-]
- H(+) (MNXM1; mnx:PROTON), H, charge 1, SMILES [H+]
- phosphate (MNXM9; chebi:43474), HO4P, charge -2, SMILES [H]OP(=O)([O-])[O-]
- diphosphate (MNXM11; chebi:33019), HO7P2, charge -3, SMILES [H]OP(=O)([O-])OP(=O)([O-])[O-]
- L-serine (MNXM737787; chebi:33384), C3H7NO3, charge 0, SMILES [NH3+][C@@H](CO)C(=O)[O-]
EC numbers: 2.7.1.80 (diphosphate--serine phosphotransferase)

The same reaction in each source database:
- KEGG R00584 (diphosphate:L-serine O-phosphotransferase): Diphosphate + L-Serine <=> Orthophosphate + O-Phospho-L-serine
- MetaCyc 2.7.1.80-RXN: L-serine + diphosphate => O-phospho-L-serine + phosphate + H+
- Rhea 23764: L-serine + diphosphate = O-phospho-L-serine + phosphate + H(+)
- ModelSEED rxn00421 (diphosphate:L-serine O-phosphotransferase; Pyrophosphate:L-serine O-phosphotransferase; R00584; diphosphate-serine phosphotransferase; pyrophosphate-L-serine phosphotransferase; pyrophosphate-serine phosphotransferase): PPi + L-Serine = Phosphate + H+ + phosphoserine
